Reaction catalysed:
- dTDP-3-amino-3,6-dideoxy-alpha-D-galactopyranose + 2 S-adenosyl-L-methionine = dTDP-D-ravidosamine + 2 S-adenosyl-L-homocysteine + 2 H(+)
Rhea reactions: dTDP-3-amino-3,6-dideoxy-alpha-D-galactopyranose + 2 S-adenosyl-L-methionine = dTDP-D-ravidosamine + 2 S-adenosyl-L-homocysteine + 2 H(+) (RHEA:31615)
Pathways recorded on its proteins:
- Antibiotic biosynthesis (1)

Swiss-Prot proteins (1 in 1 organisms):
- Streptomyces ravidus: ravNMT (D1H0I7)

This is EC 2.1.1.236, dTDP-3-amino-3,6-dideoxy-alpha-D-galactopyranose N,N-dimethyltransferase.
Class: Transferases (EC 2.-.-.-) > Transferring one-carbon groups (EC 2.1.-.-) > Methyltransferases (EC 2.1.1.-)
Comments:
- The enzyme is involved in the synthesis of dTDP-D-ravidosamine, the amino sugar moiety of the antibiotic ravidomycin V, which is produced by the bacterium Streptomyces ravidus.
